phospho-AI-2 isomerase (lsrG, UniProt P64461)

Organism: Escherichia coli K-12

Reactions catalysed
(4S)-4-hydroxy-2,3-pentanedione 5-phosphate => 3-hydroxy-2,4-pentanedione 5-phosphate

Function
Involved in the degradation of phospho-AI-2, thereby terminating induction of the lsr operon and closing the AI-2 signaling cycle. Catalyzes the cleavage of phosphorylated 4,5-dihydroxy-2,3-pentanedione (P-DPD) to 2-phosphoglycolic acid (PG) and another three-carbon compound.